triose-phosphate isomerase (TIM, UniProt Q9SKP6)

Organism: Arabidopsis thaliana
EC: 5.3.1.1

Function:
Triose-phosphate isomerase is an enzyme in the chloroplast that catalyzes a reaction in the Calvin-Benson Cycle of photosynthesis whereby D-glyceraldehyde 3-phosphate is converted into dihydroxyacetone phosphate.

Reactions catalysed:
D-Glyceraldehyde 3-phosphate <=> Dihydroxyacetone phosphate